Caption: A hypothetical programme pathway and potential mechanisms associated with rumen changes in silage (By Fig draw)
Paper: The effects of different silage types on rumen bacteria and metabolites in Tibetan sheep. Nana Ma, et al. Microbiome. 2026;14(NA). PMC12771736, F15
Pathway figure: Effects of different silage types on rumen bacteria and metabolites in Tibetan sheep
